Organism: Escherichia coli (strain K12 / DH10B)

Regulator: HTH-type transcriptional regulator BetI, gene betI (ECDH10B_0300), UniProt B1XET8
  Function: Repressor involved in the biosynthesis of the osmoprotectant glycine betaine. It represses transcription of the choline transporter BetT and the genes of BetAB involved in the synthesis of glycine betaine (By similarity).

Sub-pathway: betaine aldehyde from choline (cytochrome c reductase route)
Step 1 of 1: Oxygen-dependent choline dehydrogenase, gene betA (ECDH10B_0298), UniProt B1XE52, EC 1.1.99.1, 1.2.1.8
  choline + A = betaine aldehyde + AH2 [RHEA:17433]
  betaine aldehyde + NAD(+) + H2O = glycine betaine + NADH + 2 H(+) [RHEA:15305]
  Cofactors: FAD
  Function: Involved in the biosynthesis of the osmoprotectant glycine betaine. Catalyzes the oxidation of choline to betaine aldehyde and betaine aldehyde to glycine betaine at the same rate.
  Evidence for the pathway: by sequence model

Sub-pathway: betaine from betaine aldehyde
Step 1 of 1: Betaine aldehyde dehydrogenase, gene betB (ECDH10B_0299), UniProt B1XET7, EC 1.2.1.8
  betaine aldehyde + NAD(+) + H2O => glycine betaine + NADH + 2 H(+) [RHEA:15305]
  Cofactors: K(+)
  Function: Involved in the biosynthesis of the osmoprotectant glycine betaine. Catalyzes the irreversible oxidation of betaine aldehyde to the corresponding acid.
  Evidence for the pathway: by sequence model

Pathway: betaine biosynthesis via choline pathway (amine and polyamine biosynthesis) in Escherichia coli (strain K12 / DH10B).
